Ifosfamide + NADPH + H+ + Oxygen <=> 4-Hydroxyifosfamide + NADP+ + H2O
KEGG reaction R08285

[Equation]
Ifosfamide + NADPH + H+ + Oxygen <=> 4-Hydroxyifosfamide + NADP+ + H2O

[Compounds]
  H2O (C00001, H2O)
  NADPH (C00005, C21H30N7O17P3)
  NADP+ (C00006, C21H29N7O17P3)
  Oxygen (C00007, O2)
  H+ (C00080, H)
  Ifosfamide (C07047, C7H15Cl2N2O2P)
  4-Hydroxyifosfamide (C16553, C7H15Cl2N2O3P)

[Substrate-product pairs]
  NADPH / NADP+ (RC00001)
  Ifosfamide / 4-Hydroxyifosfamide (RC01203)

[Pathways]
  Drug metabolism - cytochrome P450 (map00982)

[Enzymes]
  (EC 1.14.14.-)

[Orthologs]
  cytochrome P450 family 3 subfamily A4 (CYP3A4, K17689): human CYP3A4
  cytochrome P450 family 2 subfamily B6 (CYP2B6, K17709): human CYP2B6
  cytochrome P450 family 2 subfamily C9 (CYP2C9, K17719): human CYP2C9
  cytochrome P450 family 2 subfamily C19 (CYP2C19, K17721): human CYP2C19
